Organism: Deinococcus geothermalis (strain DSM 11300 / CIP 105573 / AG-3a)

Member: Glycogen synthase, gene glgA (Dgeo_1988), UniProt Q1IWV2, EC 2.4.1.21
  [(1->4)-alpha-D-glucosyl](n) + ADP-alpha-D-glucose = [(1->4)-alpha-D-glucosyl](n+1) + ADP + H(+) [RHEA:18189]
  Function: Synthesizes alpha-1,4-glucan chains using ADP-glucose.
  Evidence for the pathway: by sequence model
Member: 1,4-alpha-glucan branching enzyme GlgB, gene glgB (Dgeo_0981), UniProt Q1IZQ3, EC 2.4.1.18
  Transfers a segment of a (1->4)-alpha-D-glucan chain to a primary hydroxy group in a similar glucan chain.
  Function: Catalyzes the formation of the alpha-1,6-glucosidic linkages in glycogen by scission of a 1,4-alpha-linked oligosaccharide from growing alpha-1,4-glucan chains and the subsequent attachment of the oligosaccharide to the alpha-1,6 position.
  Evidence for the pathway: by sequence model
Member: Glucose-1-phosphate adenylyltransferase, gene glgC (Dgeo_0861), UniProt Q1J021, EC 2.7.7.27
  alpha-D-glucose 1-phosphate + ATP + H(+) = ADP-alpha-D-glucose + diphosphate [RHEA:12120]
  Function: Involved in the biosynthesis of ADP-glucose, a building block required for the elongation reactions to produce glycogen. Catalyzes the reaction between ATP and alpha-D-glucose 1-phosphate (G1P) to produce pyrophosphate and ADP-Glc.
  Evidence for the pathway: by sequence model

Pathway: glycogen biosynthesis (glycan biosynthesis) in Deinococcus geothermalis (strain DSM 11300 / CIP 105573 / AG-3a).
